EC 2.7.1.113: deoxyguanosine kinase

Reaction catalysed:
- 2'-deoxyguanosine + ATP = dGMP + ADP + H(+)
Comments:
- Deoxyinosine can also act as acceptor.
Class: Transferases (EC 2.-.-.-) > Transferring phosphorus-containing groups (EC 2.7.-.-) > Phosphotransferases with an alcohol group as acceptor (EC 2.7.1.-)
Rhea reactions: 2'-deoxyguanosine + ATP = dGMP + ADP + H(+) (RHEA:19201)

Swiss-Prot proteins (15 in 10 organisms):
- Bacillus subtilis (strain 168): dgk (P37530)
- Bos taurus (Bovine): DCK (Q3MHR2)
- Dictyostelium discoideum (Social amoeba): dgk (Q54UT2)
- Gallus gallus (Chicken): DCK2 (Q5ZJM7), DCK (Q5ZMF3)
- Homo sapiens (Human): DCK (P27707), DGUOK (Q16854)
- Lactobacillus acidophilus (strain ATCC 700396 / NCK56 / N2 / NCFM): LBA1950 (P0C1G0)
- Lactobacillus johnsonii (strain CNCM I-12250 / La1 / NCC 533): LJ_1825 (Q74HC2)
- Mus musculus (Mouse): Dck (P43346), Dguok (Q9QX60)
- Rattus norvegicus (Rat): Dck (P48769)
- Xenopus laevis (African clawed frog): dck.1.L (A0A1L8HV70), dck.2 (Q6DD33), dguok (Q6GPW6)
